MNXR131503: hyoscyamine (6S)-dioxygenase

Reaction: 2-oxoglutarate + 6,7-Dehydrohyoscyamine + O2 = CO2 + succinate + scopolamine
Not balanced or not checked.
Compounds:
- 2-oxoglutarate (MNXM1368744; chebi:16810), C5H4O5, charge -2, SMILES O=C([O-])CCC(=O)C(=O)[O-]
- 6,7-Dehydrohyoscyamine (MNXM166602; sabiorkM:27989)
- O2 (MNXM735438; chebi:15379), O2, charge 0, SMILES O=O
- CO2 (MNXM13; chebi:16526), CO2, charge 0, SMILES O=C=O
- succinate (MNXM25; chebi:30031), C4H4O4, charge -2, SMILES O=C([O-])CCC(=O)[O-]
- scopolamine (MNXM4105; chebi:16794), C17H21NO4, charge 0, SMILES CN1[C@@H]2C[C@@H](OC(=O)[C@H](CO)C3=CC=CC=C3)C[C@H]1[C@@H]1O[C@@H]12
EC numbers: 1.14.11.11 (hyoscyamine (6S)-dioxygenase)

The same reaction in each source database:
- SABIO-RK 12774: O2 + 2-Oxoglutarate + 6,7-Dehydrohyoscyamine = CO2 + Succinate + Scopolamine
